Organism: Homo sapiens
Source: DisGeNet, disease

Members (7):
1. ALB, APOA1, C3, GAA, HLA-DQA1, HLA-DRB1, MME

Category: Membranous glomerulonephritis